# beta-cubebene synthase
KEGG ortholog K21982
Symbol: MG25
EC: 4.2.3.128

Functional classification
  KEGG Orthology (KO) > Not Included in Pathway or Brite > Unclassified: metabolism > Enzymes with EC numbers
  Enzymes > 4. Lyases > 4.2  Carbon-oxygen lyases > 4.2.3  Acting on phosphates > 4.2.3.128  beta-cubebene synthase

References
  Lee S and Chappell J. Biochemical and genomic characterization of terpene synthases in Magnolia grandiflora. Plant Physiol 147:1017-33 (2008) doi:10.1104/pp.108.115824
